Type: protein
Organism: Homo sapiens

Curated causal relations that act on it:
1. PRKCB (Protein kinase C beta type) down-regulates [this protein] by phosphorylation at Ser21 (KSGNKPPsKTCLKEE), Ser15 (SSYRGRKsGNKPPSK).
  Evidence (PMID 7993631; Homo sapiens): We found that pkc specifically eliminates rapid inactivation of a cloned human a-type k+ channel (hkv3.4), converting this channel from a rapidly inactivating a type to a noninactivating delayed rectifier type.
  Evidence (PMID 9649584; Homo sapiens): This study investigated the molecular physiology of the nh2-terminal phosphorylation sites that regulate inactivation gating of an a-type k+ channel. The main results show that: (a) pkc acts on four phosphate acceptors (s8, s9, s15, and s21) within the inactivation domain because mutation of these residues to alanine is necessary and sufficient to remove the action of pkc on channel inactivation.

Regulated entity: KCNC4
Identifier: Q03721
Protein name: Voltage-gated potassium channel KCNC4